Pathway figure: Angiotensin-associated pathways associated with cell proliferation, invasion, and migration in lung tumor microenvironment
Paper: Renin-Angiotensin System in Lung Tumor and Microenvironment Interactions. Maria Joana Catarata, et al. Cancers (Basel). 2020 Jun;12(6):1457. PMC7352181, F2
Candidate Homo sapiens genes, from OCR of the figure and alias matching: STAR, ACE, ACE2, NOS3

Caption: Angiotensin-associated pathways associated with cell proliferation, invasion, and migration in lung tumor microenvironment. Membrane-bound and soluble ACE and ACE2 catalyze the production of angiotensin II or angiotensin (1,7), ligands that exert regulatory functions in tumor microenvironment cells. The effects of activating Ang II/AT1R, Ang II/AT2R and Ang (1,7)/MasR axes’ signaling has been mostly studied in tumor cells, including lung cancer cells. Overall, in contrast to the Ang II/AT1R that mediates several pathological events associated with activated RAS, the Ang (1,7)/MasR and Ang II/AT2R pathways are thought to antagonize many of the cellular actions of the Ang II-AT1R axis. In cancer cells, upon binding of Ang II to AT1R, a pleiotropic downstream signaling cascade is triggered, ultimately causing, either directly or indirectly, upregulation of cell proliferation, survival, motility, migration, invasion and EMT. Activated AT1R subunits stimulate PLCβ, that hydrolyses membrane lipids, activates PKC and mobilization of intracellular Ca2+, while free Gβ and Gγ subunits bind and gate ion channels. Activated Gαq/11 units also activate the JAK-SHP2/STAT pathway and receptor tyrosine kinase (RTK) transactivation. Activation of RTK, depicted in the figure as EGFR, occurs through second messenger’s stimulation of ADAM family and MMPs to cleave its ligands (in the figure EGF and TGFα) that bind and activate RTK. Alternatively, the AT1R-mediated activation of MMPs can follow a PLCβ/DAG/PKC/c-SRC signaling mechanism to elicit increased ligands for RTK. Subsequent signaling upon activation of EGFR is represented in the figure using dashed arrows. Other intracellular cascades mediated by Ang II/AT1R include the activation of CXCR4/SDF-1 signaling through FAK/RhoA/ROCK1-2/MLC increasing cell contraction, migratory potential and tumor invasion. The Ang (1,7)/MasR activation inhibits NFAT transcriptional regulation that reduces proliferation. Notably, this pathway blocks the NF-kB molecule formation thereby impacting EMT (including Snail1-mediated), invasion and survival. In addition, the inhibitory effect over ERK1/2 and NAPH oxidase signaling pathways significantly impact cell proliferation. The Ang II/AT2R pathway signals are mediated through protein phosphatases PTP1B, PTP and PP2A. The inhibition of CAV-1 phosphorylation stops the Rab5/Rac1/GTP migratory potential of malignant cells, thus suppressing invasion. Furthermore, AT2R-associated increase in PTP and PP2A exerts blocking effects in RTK-mediated signals of the RAS/RAF/MEK1-2/ERK1-2 pathway at the level of MERK1/2 and RAS molecules, reducing cell proliferation. Macrophages, endothelial cells and fibroblasts are important components of the tumor microenvironment and capable of generating and expressing RAS components. These cells, beyond their functional ligands and receptors that are altered in tumor microenvironment, and reflect the crosstalk between all cell constituents, also use the RAS signaling pathway (mostly AT1R, but also MasR in endothelial cells) to yield functional characteristics that ultimately may favor the cell itself and enhance tumor growth. BIRC5, surviving gene; BCL2, B-cell leukemia/lymphoma 2; BAD, BCL2 associated agonist of cell death; GADD45, Growth Arrest and DNA Damage 45; SREBP, Sterol regulatory element binding proteins; ROCK1/2, Rho-associated protein kinase 1/2; Rab5, Ras-related protein Rab-5; S6K, ribosomal S6 kinase; PTP, protein tyrosine phosphatase; PP2A, Protein phosphatase 2; 4E-BP1, Eukaryotic translation initiation factor 4E-binding protein 1; IKKB, Inhibitor of nuclear factor kappa-B kinase subunit beta; c-SRC, cellular Proto-oncogene tyrosine-protein kinase; SHP2, Src homology region 2 domain-containing phosphatase-2; PTP1B, Protein tyrosine phosphatase 1B; MLC, myosin light chain; CAV1, caveolin 1; IL1, interleukin 1; TNFA, tumor necrosis factor; Snail1, Zinc finger protein SNAI1; SNAI1, Snail Family Transcriptional Repressor 1; JAK, janus kinase; STAT, signal transduction and activator of transcription; GTP, guanosine triphosphate; EGF, epidermal growth factor; EGFR, epidermal growth factor receptor; CXCL1, The chemokine (C-X-C motif) ligand 1; IL8, interleukin 8; NF-kB, Nuclear Factor-kappa B; SDF1, stromal cell-derived factor 1; IL6, interleukin 6; HGF, hepatocyte growth factor; RAS, oncogene protein p21; FGF, fibroblast growth factor; FGFR, fibroblast growth factor receptor; Cas9, caspase 9; Cas3, caspase 3; ERK1/2, extracellular signal-regulated kinase; PI3K/Akt, phosphoinositide 3-kinase/protein kinase B; MEK1/2, mitogen activated protein kinase kinase; HIF1α, hypoxia inducible factor 1 alpha; NO, nitric oxide; RhoA, Ras homolog family member A; MAPK, mitogen activated protein kinase; mTOR, mammalian target of rapamycin; IP3, inositol trisphosphate; DAG, diacylglycerol; M2, macrophage polarized towards M2; ADAM17, Desintegrin and metalloproteinase domain-containing protein 17; p38/MAPK, protein 38/mitogen activated protein kinase; AT1R, angiotensin receptor 1; AT2R, angiotensin receptor 2; MasR, G-protein coupled Mas receptor; VEGF, vascular endothelial growth factor; NADPH, reduced form of nicotinamide adenine dinucleotide phosphate; mACE, membrane angiotensin converting enzyme; sACE, soluble angiotensin converting enzyme; mACE2, membrane angiotensin converting enzyme 2; sACE2, soluble angiotensin converting enzyme 2; TGFBR, transforming growth factor beta receptor; VEGFR2, vascular endothelial growth factor receptor 2; TGFα, transforming growth factor alpha; Ang (1,7), angiotensin 1,7; PLCβ, phospholipase C beta; FAK, Focal adhesion kinase; NFAT, nuclear factor of activated T cells.
